Text mining of the figure suggests these Drosophila melanogaster genes: Apc, AkhR, Akh, tra

Caption: (A) In wild-type females, Akh mRNA transcripts and APC activity are lower compared with wild-type males, leading to lower AkhR signaling. Given that AkhR signaling stimulates fat breakdown, lower AkhR signaling in females contributes to higher female fat storage. (B) In females lacking functional tra, Akh mRNA transcripts are higher compared with wild-type females, leading to higher AkhR signaling. Higher AkhR signaling in tra mutant females contributes to lower tra mutant female fat storage. (C) In wild-type males, Akh mRNA transcripts and APC activity are higher compared with wild-type females, leading to higher AkhR signaling. Higher AkhR signaling in males contributes to lower male fat storage.
Paper: Sex determination gene transformer regulates the male-female difference in Drosophila fat storage via the adipokinetic hormone pathway. Lianna W Wat, et al. eLife. 2021;10:e72350. PMC8594944, F7
Pathway figure: Sex-specific regulation of the Akh pathway by tra contributes to the sex difference in fat storage
